HSD3B1 (Homo sapiens): relations recorded in Comparative Toxicogenomics Database
This database curates links between chemicals and genes. Its gene-to-gene pairs are inferred by rule, often only because both genes are linked to the same chemical, so the cited papers may not show a direct effect.

HSD3B1 catalyses a step that follows the step catalysed by CYP17A1 [PMID 1944309, 2243100, 2770297, 9536209, 9931027, 10406467 and 15 more]; GSTA1 [PMID 16054388, 23650189]; GSTA3 [PMID 16054388, 18426392, 23650189]; HSD17B1 [PMID 15261307, 16054388]; HSD17B2 [PMID 15261307, 16054388]; HSD17B4 [PMID 15261307, 16054388]; LHB [PMID 16054388, 19439726, 22155568, 22872763, 23152920, 23433069]; STS [PMID 1606923, 2770297, 10049998, 10487690, 11134149, 11886493 and 4 more]; TNF [PMID 16030167, 16054388].
HSD3B1 catalyses a step that precedes the step catalysed by AGT [PMID 16054388, 28235592]; AKR1C2 [PMID 11158055, 16054388]; AKR1C3 [PMID 2770297, 16054388, 17950253, 19010312, 19336506, 20036328 and 1 more]; AKR1C4 [PMID 11158055, 16054388]; AKR1D1 [PMID 16054388, 18624455, 25500266, 30928400]; ALPP [PMID 1495895, 16054388]; CGA [PMID 1944309, 2197970, 2243100, 2770297, 8075637, 8547185 and 16 more]; CGB3 [PMID 16054388, 26049154, 26377646]; CGB5 [PMID 16054388, 26049154, 26377646]; CGB8 [PMID 16054388, 26049154, 26377646]; CXCL8 [PMID 15780010, 16054388]; CYP11B2 [PMID 12783697, 16054388]; CYP19A1 [PMID 2171939, 2243100, 2770297, 4370479, 8076586, 8265607 and 15 more]; CYP1A1 [PMID 10975606, 16054388]; CYP2B6 [PMID 12464242, 16054388, 19833192]; CYP3A4 [PMID 2271712, 9047321, 11231118, 11377097, 12401345, 12433797 and 45 more]; CYP3A43 [PMID 15548719, 16054388]; CYP3A5 [PMID 15383492, 15499178, 15845858, 15876487, 16012074, 16054388 and 4 more]; CYP3A7 [PMID 15845858, 16054388]; CYP46A1 [PMID 14640697, 16054388]; DHRS11 [PMID 16054388, 30926317]; DHRS3 [PMID 16054388, 25451588]; DHRS7 [PMID 16054388, 24246760]; FLG [PMID 16054388, 30245359]; FSHB [PMID 15781295, 15967414, 16054388, 16837613, 17954979, 19228890 and 4 more].
HSD3B1 catalyses a step that precedes the step catalysed by GSTA2 [PMID 15077012, 16054388]; HSD17B2 [PMID 11940569, 16054388]; HSD17B3 [PMID 2197970, 2243100, 2770297, 8075637, 8547185, 9536209 and 4 more]; INHBA [PMID 16054388, 20660033]; LHB [PMID 1944309, 2197970, 2243100, 2770297, 8075637, 8547185 and 21 more]; NR1I3 [PMID 16054388, 32428594]; PRL [PMID 6643949, 16054388]; SRD5A1 [PMID 1401999, 1673569, 1920284, 2066113, 2082186, 2139411 and 10 more]; TGFB1 [PMID 16054388, 18635743]; UGT2B15 [PMID 7835232, 16054388]; UGT2B17 [PMID 8798464, 16054388].
HSD3B1 changes the state of ABCG5 [PMID 16054388, 17055487]; ABCG8 [PMID 16054388, 17055487]; AHR [PMID 10478797, 16054388]; AR [PMID 9705896, 12676605, 12730620, 12970580, 14565775, 14628596 and 20 more]; BID [PMID 16054388, 22615136, 23482746]; CASP3 [PMID 16054388, 23482746]; CDK2 [PMID 16054388, 18850315]; CDKN1A [PMID 16054388, 18850315]; CDKN1B [PMID 16054388, 18850315]; CHRNA4 [PMID 11517245, 16054388]; CHRNB2 [PMID 11517245, 16054388]; CRH [PMID 16054388, 20702571]; CRHR1 [PMID 16054388, 20702571]; CXCL8 [PMID 16054388, 27239218]; CYP17A1 [PMID 14522586, 16054388]; CYP19A1 [PMID 11522339, 16054388]; CYP2C9 [PMID 16054388, 21768169]; EDN1 [PMID 16054388, 21795739]; ESR1 [PMID 11944962, 12676605, 16054388, 19913605, 29162470, 29625166 and 1 more]; ESR2 [PMID 16054388, 19913605, 31836225, 33049310]; FOXO1 [PMID 16054388, 21768169]; FSHB [PMID 15535423, 16054388, 16318399]; G6PC1 [PMID 16054388, 21768169]; GH1 [PMID 15772906, 16054388]; GNRH1 [PMID 10566683, 16054388].
HSD3B1 changes the state of HNF4A [PMID 16054388, 21768169]; HSD11B1 [PMID 16054388, 25526675]; HSD17B10 [PMID 16054388, 25526675]; IGF1 [PMID 15809018, 16054388, 16368782]; IGFBP1 [PMID 16054388, 20085912, 26604029]; IGFBP2 [PMID 15809018, 16054388]; IGFBP3 [PMID 15809018, 16054388, 16368782]; IL11 [PMID 16054388, 20074812]; IL12A [PMID 16054388, 20130130]; IL12B [PMID 16054388, 20130130]; IL6 [PMID 16054388, 16134523, 17000234, 22546503]; INHBA [PMID 16054388, 17636213]; LEP [PMID 16048798, 16054388]; LHB [PMID 909588, 2685008, 15535423, 15572414, 16054388, 16318399]; MMP3 [PMID 16009159, 16054388]; MMP7 [PMID 16009159, 16054388]; NCOA1 [PMID 16054388, 21768169]; NR1I2 [PMID 14613717, 16054388, 16054614, 21291553, 33049310]; NR1I3 [PMID 16054388, 21768169]; NR3C1 [PMID 16054388, 16507850, 17509631, 18060946]; NR3C2 [PMID 16054388, 17105867]; ORM1 [PMID 8946472, 16054388, 16901474]; ORM2 [PMID 8946472, 16054388]; PCK1 [PMID 16054388, 21768169]; PGR [PMID 1544902, 1944309, 2243100, 2770297, 4375319, 7414049 and 33 more].
HSD3B1 changes the state of PPARG [PMID 16054388, 33049310]; PRL [PMID 16054388, 20074812, 26604029, 32004626]; PTK2 [PMID 16054388, 21933904, 23482746]; SHBG [PMID 16054388, 25349334]; SLC39A9 [PMID 16054388, 31152826]; TGFB1 [PMID 16054388, 16403803]; THRB [PMID 16054388, 33049310]; TNF [PMID 16054388, 27239218]; TRAF6 [PMID 16054388, 29625166]; VEGFA [PMID 16054388, 16888808].
HSD3B1 controls consumption of 17alpha-hydroxyprogesterone [PMID 16054388]; androst-4-ene-3,17-dione [PMID 16054388]; androst-5-ene-3,17-dione [PMID 2770297, 16054388]; androst-5-ene-3beta,17beta-diol [PMID 10487690, 11134149, 16054388]; dehydroepiandrosterone [PMID 2243100, 2770297, 9536209, 15261307, 16054388]; pregnenolone [PMID 1944309, 2243100, 2770297, 12832414, 16023337, 16054388].
HSD3B1 controls production of androst-4-ene-3,17-dione [PMID 2243100, 2770297, 9536209, 16054388]; progesterone [PMID 1944309, 2243100, 2770297, 12832414, 16023337, 16054388]; testosterone [PMID 16054388].
HSD3B1 has its expression controlled by BMP4 [PMID 34480604]; BMP6 [PMID 18936084]; CGB3 [PMID 26049154]; CGB5 [PMID 26049154]; CGB8 [PMID 26049154]; CRH [PMID 17170093]; EGF [PMID 34480604]; FGF1 [PMID 34480604]; FGF2 [PMID 34480604]; FSHB [PMID 18535249]; HGF [PMID 34480604]; INHBA [PMID 34480604]; PPARG [PMID 28282128]; TGFB1; WNT3A [PMID 34480604].
HSD3B1 has its state changed by CRH [PMID 2831029, 8888355, 20570051, 25526675]; CXCL8 [PMID 25435355, 28238931]; CYP11B1 [PMID 16054388, 19900470, 22172629, 25526675]; FSHB; HSD11B1 [PMID 15877012, 16054388, 16751407, 22178014, 23264615, 25526675 and 1 more]; HSPA1A [PMID 25435355, 31730894]; IL1B [PMID 12548226, 25526675]; NR3C1 [PMID 17716631, 25526675]; NR3C2 [PMID 16566900, 25526675]; OXT [PMID 16554389, 25526675]; POMC [PMID 2831029, 9881897, 16551645, 21332028, 21396343, 21466837 and 1 more]; TBX19 [PMID 16390921, 25526675]; TGFB1.
HSD3B1 is affected by 17beta-estradiol [PMID 12858341, 31614463, 35700937, 36374910]; 18alpha-glycyrrhetinic acid; 2,2',4,4',5,5'-hexachlorobiphenyl [PMID 34311058]; 2,2'-Dihydroxy-4-methoxybenzophenone [PMID 37217011]; 2,3,7,8-tetrachlorodibenzodioxine [PMID 18637154, 19276399, 21354282, 21998131, 26159488]; 2,4,6-trichlorophenol [PMID 21296122]; 2,4-Dihydroxybenzophenone [PMID 37217011]; 8-Br-cAMP [PMID 18815356, 22079614]; CARBENOXOLONE; CGP 52608 [PMID 28238834]; CHIR 99021 [PMID 34480604]; Copper [PMID 34871762]; DDE [PMID 34311058]; DDT [PMID 12858341, 27894940]; Dithiothreitol [PMID 36965607]; Finrozole [PMID 23402939]; Goe 6976 [PMID 17170093]; L-ascorbic acid [PMID 17901237, 34480604]; L-ascorbic acid 2-phosphate [PMID 34480604]; Mitotane [PMID 22966885]; N(alpha)-methyl-L-tryptophan [PMID 31054353]; N,N-diethyl-m-toluamide [PMID 27091632]; Nicotine [PMID 28986172, 30959089]; Octicizer [PMID 28282128]; Oxine-copper [PMID 36470526].
HSD3B1 is affected by XAV939 [PMID 34480604]; aflatoxin B1 [PMID 21641981, 22100608, 23402939]; benzo[a]pyrene [PMID 25435355, 27901495]; benzo[a]pyrene diol epoxide I [PMID 35940284]; benzophenone [PMID 37217011]; bis(2-ethylhexyl) phthalate [PMID 17009524, 25031359, 31163220, 31175881, 32050098, 36198370]; bisphenol A [PMID 12021184, 18180321, 26658420, 28859904, 29524480, 29741722 and 4 more]; bosentan [PMID 29761207]; cadmium dichloride [PMID 12080015]; calcitriol [PMID 21592394]; colforsin daropate hydrochloride; cortisol; coumarin [PMID 35688186]; dibenzothiophene [PMID 33314207]; diethylstilbestrol [PMID 12858341, 17229994, 35605701, 36374910]; difenoconazole [PMID 36965607]; endosulfan [PMID 26159488]; entinostat [PMID 27188386]; ferbam [PMID 36965607]; fipronil [PMID 27091632]; formaldehyde [PMID 28937961]; fulvestrant [PMID 18511507, 31601247, 34537452]; hexachlorobenzene [PMID 34311058]; hexachlorophene [PMID 36965607]; hydroquinone O-beta-D-glucopyranoside [PMID 17103032, 37783241].
HSD3B1 is affected by isotretinoin [PMID 20436886]; menadione [PMID 20044591]; methoxychlor [PMID 12858341]; niclosamide [PMID 36318118]; ochratoxin A [PMID 23466516]; octabenzone [PMID 37217011]; paracetamol [PMID 33098425]; pentachlorophenol [PMID 21296122]; perfluorodecanoic acid [PMID 36122607]; perfluorododecanoic acid [PMID 36122607]; perfluorononanoic acid [PMID 30294798, 32588087, 36122607]; perfluorooctane-1-sulfonic acid [PMID 34311058]; perfluorooctanoic acid [PMID 34311058]; perfluoroundecanoic acid [PMID 36122607]; phenobarbital [PMID 19159669]; sulindac sulfide [PMID 16184548]; testosterone [PMID 17229994, 18535249, 21592394]; thiram [PMID 36965607]; triclosan [PMID 36470526]; triflumizole [PMID 36470526]; triphenyl phosphate [PMID 28282128]; tris(2-chloroethyl) phosphate [PMID 26049154]; valproic acid [PMID 27188386].
HSD3B1 is in a complex with CREBBP; ESR1; NCOA1; PPARGC1A; RORA.